Gluconeogenesis in Streptococcus pyogenes serotype M1

Class: Carbohydrate biosynthesis

Member: Glucose-6-phosphate isomerase, gene pgi (SPy_0215), UniProt Q9A1L1, EC 5.3.1.9
  alpha-D-glucose 6-phosphate = beta-D-fructose 6-phosphate [RHEA:11816]
  Location: Cytoplasm
  Function: Catalyzes the reversible isomerization of glucose-6-phosphate to fructose-6-phosphate.
  Evidence for the pathway: by sequence model
Member: Triosephosphate isomerase, gene tpiA (SPy_0613), UniProt P69887, EC 5.3.1.1
  D-glyceraldehyde 3-phosphate = dihydroxyacetone phosphate [RHEA:18585]
  Location: Cytoplasm
  Evidence for the pathway: by sequence model
